Pathway figure: General view of the one-carbon metabolism
Paper: Alterations in One-Carbon Metabolism in Celiac Disease. Rafael Martín-Masot, et al. Nutrients. 2020 Dec;12(12):3723. PMC7761552, F1

Caption: General view of the one-carbon metabolism. Choline, an essential micronutrient, can be obtained from exogenous sources—for instance, from foods such as eggs, beans, fish, nuts, seeds, and whole grain-, and from endogenous biosynthesis. The de novo synthesis of choline is catalyzed by the enzymatic activity of phosphatidylethanolamine-methyltransferase (PEMT) via the sequential methylation of PE, using S-adenosylmethionine (SAM) as a methyl donor. The oxidation of choline into its metabolite betaine by choline oxidase plays a role in the formation of methionine and SAM, methyl-donors that are involved in methylation pathways. SAM is considered the main methyl-donor for histone methyltransferases (HMTs) and DNA methyltransferases (DNMTs), key enzymes that catalyze both histone and DNA methylation. Choline can also be acetylated into acetylcholine (Ach) by the enzymatic activity of choline acetyltransferase (ChAT). Methionine is central in a complex metabolic pathway that can be divided into three parts—methionine cycle, the transsulfuration pathway, and polyamine biosynthesis. Thus, methionine is converted to the universal methyl donor SAM, which upon donation of one methyl group is converted to S-adenosylhomocysteine (SAH). SAH is hydrolyzed into homocysteine, which can be used to regenerate methionine via the betaine or folate cycle. In addition, homocysteine can be remethylated to methionine via folate cycle, or can also enter into the transsulfuration pathway, and be sequentially converted into cystathionine and cysteine, in a series of reactions catalyzed by enzymes that use vitamin B6 as cofactor. Finally, this cysteine can be directed to the glutathione synthesis onto the synthesis of taurine.
